Organisms with evidence: Solanum pennellii
Source: PlantCyc 17.0

Steps:
1. sucrose + 3-methylbutanoyl-CoA => 4-(3-methylbutanoyl)sucrose + coenzyme A (EC 2.3.1)
   enzyme: sucrose 4-O-isovaleryltransferase [Solanum lycopersicum], encoded by ASAT1; evidence: PMID 16616872, 26715757. Note: A functional genomics approach was used to identify genes encoding for potential acyltransferases of the BAHD family able to decorate the backbone of sucrose and forming the specialized acylsucrose metabolites abundantly found in trichomes of members of the Solanaceae family. Metabolic profiling of RNAi silenced Solanum lycopersicum plants indicated the gene ASAT1 (Solyc12g006330) as the acyltransferase involved in the first acylation step because no acylsucrose intermediates usually decorated with up to four acyl-groups have been detected in those RNAi silenced plants. In addition, ASAT1 was recombinant expressed in E. coli, purified to homogeneity and investigated in biochemical assays to determine catalytic properties and substrate specificities. The biochemical tests also showed the instability of the formed monoacylated compounds which spontaneously hydrolyzed into sucrose and the corresponding acyl group when no further decoration of the sucrose backbone by subsequent acyltransferases occurred. Moreover, RNA sequence analysis and the use of GFP (green fluorescent protein) - β-glucuronidase (GFP-GUS) reporter genes showed a high accumulation and expression of ASAT1 in the Solanum lycopersicum I/IV trichomes, the location where the biosynthesis of acylsucrose metabolites takes place. The use of transformed (RNAi) Solanum lycopersicum plants and biochemical assays confirmed that ASAT1 encoded for an acyltransferase that catalyzed the first acylation of sucrose with a variety of acyl-CoA's. It was shown that ASAT1 was able to monoacylate sucrose on the 4-position of the pyranose ring with isobutanoyl-CoA to form sucrose-4-isobutanoate, with isovaleryl-CoA forming sucrose-4-isovalerate, with 2-methylbutanoyl-CoA generating sucrose-4-(2-methyl)butanoate, using decanoyl-CoA to form sucrose-4-decanoate and finally utilizing lauroyl-CoA to form sucrose mono-4-lauroate. The latter, i.e. lauroyl-CoA was also found to inhibit the acylation reaction with increasing substrate concentration.
   enzyme: sucrose 4-O-isovaleryltransferase [Solanum pennellii], encoded by ASAT1; evidence: PMID 16616872, 26715757. Note: A functional genomics approach was used to identify genes encoding for potential acyltransferases of the BAHD family able to decorate the backbone of sucrose and forming the specialized acylsucrose metabolites abundantly found in trichomes of members of the Solanaceae family. The Solanum pennellii Sp-ASAT1 gene is orthologous to the Solanum lycopersicum Sl-ASAT1 gene. It has a 97.0% amino acid identity with Sl-ASAT1 and been shown to encode for an enzyme that catalyzes the acylation of the 4-position on the pyranose ring of sucrose with a variety of acyl-CoA's, i.e. with isovaleryl-CoA forming sucrose-4-isovalerate, and isobutanoyl-CoA to form sucrose-4-isobutanoate, with 2-methylbutanoyl-CoA generating sucrose-4-(2-methyl)butanoate, using decanoyl-CoA to form sucrose-4-decanoate and finally utilizing lauroyl-CoA to form sucrose mono-4-lauroate.
2. 4-(3-methylbutanoyl)sucrose + isobutanoyl-CoA => 2-isobutanoyl-4-(3-methylbutanoyl)sucrose + coenzyme A (EC 2.3.1)
   enzyme: sucrose 4-isovaleroyl-2-O-isobutyryltransferase [Solanum pennellii], encoded by ASAT3; evidence: PMID 25862303, 20113441. Note: The orthologous gene of the Solanum lycopersicum ASAT3 gene identified in the genome of Solanum pennellii and also referred to as ASAT3, has been found to encode for an acyltransferase with a divergent enzyme activity in comparison to the Solanum lycopersicum ASAT3 protein. Biochemical assays with purified Solanum pennellii ASAT3 encoded enzyme recombinant obtained from E. coli demonstrated the inability of this enzyme to accept diacylsucrose metabolites as substrates. Instead, monoacylated sucrose such as sucrose-4-isovalerate was accepted and the ASAT3 encoded protein from Solanum pennellii was shown to acylate the 2-position of the pyranose moiety using either isovaleryl-CoA or isobutanoyl-CoA as acyl donor to produce sucrose-2,4-diisovalerate and sucrose-2-isobutyryl-4-isovalerate, respectively. The in vitro assays did correspond with the in vivo found metabolites in Solanum pennellii which were shown to be not acylated on the furanose moiety of sucrose and do not have a acetyl group associated to the C-2 position of the pyranose ring.
3. 4-(3-methylbutanoyl)sucrose + 3-methylbutanoyl-CoA => 2,4-di(3-methylbutanoyl)sucrose + coenzyme A (EC 2.3.1)
   enzyme: sucrose 4-isovaleroyl-2-isovaleroyltransferase, encoded by ASAT3-P; evidence: PMID 25862303. Note: A number of ASAT3-like genes have been identified in the genome of Solanum habrochaites in various accessions indicating that the encoded acyltransferases are responsible for the diversity of acylsucroses with a broad scope of acylation pattern in the furanose moiety of the sucrose backbone [PMID 23054567, 25862303]. The accession 1777 of Solanum habrochaites expressed two ASAT3 genes, one which fell in a gene cluster of a phylogenetic tree characterized by primarily pyranose (P) acylation, i.e. ASAT3-P and one (ASAT3-F) which was able to decorate the furanose (F) moiety in the diverse acylsucroses found in this species. The molecular function of the ASAT3-P gene encoding protein was investigated in in vitro assays with recombinant enzyme purified from the heterologous host E. coli. It could be shown that ASAT3-P was able to acylate the 2-position of the pyranose ring of sucrose-4-isovalerate using isovaleryl-CoA as acyl donor forming sucrose-2,4-diisovalerate in the process. Furthermore, it appears that the ASAT3-P enzyme of the accession 1777 expresses probably an double activity by subsequent acylation of sucrose-3-(2-methyl)butyryl-4-isovalerate with isovaleryl-CoA generating sucrose-3-(2-methyl)butyryl-4-isovaleroyl-3'-isovalerate and, using the same acyl donor, to form sucrose-3-(2-methyl)butyryl-4-isovaleroyl-1'-isovaleroyl-3'-isovalerate from sucrose-3-(2-methyl)butyryl-4-isovaleroyl-3'-isovalerate.
   enzyme: sucrose 4-isovaleroyl-2-isovaleroyltransferase, encoded by ASAT3-P; evidence: PMID 25862303. Note: A number of ASAT3-like genes have been identified in the genome of Solanum habrochaites in various accessions assumed to be responsible for giving rise to a multitude of acylsucroses with diverse acylation of the furanose moiety of the sucrose backbone [PMID 23054567, 25862303]. The accession 2098 of Solanum habrochaites expressed a ASAT3 gene which fell in a gene cluster of a phylogenetic tree characterized by primarily pyranose (P) acylation, but was also able to decorate the furanose (F) moiety in the diverse acylsucroses found in this species. The molecular function of the ASAT3-P gene encoding protein was investigated in vitro with recombinant enzyme purified from the heterologous host E. coli. It could be shown that ASAT3-P was able to acylate the 2-position of the pyranose ring of sucrose-4-isovalerate using isovaleryl-CoA as acyl donor forming sucrose-2,4-diisovalerate in the process. Furthermore, it appears that the ASAT3-P enzyme expresses probably an double activity by subsequent acylation of sucrose-3-(2-methyl)butyryl-4-isovalerate with isovaleryl-CoA generating sucrose-3-(2-methyl)butyryl-4-isovaleroyl-3'-isovalerate and, using the same acyl donor, to form sucrose-3-(2-methyl)butyryl-4-isovaleroyl-1'-isovaleroyl-3'-isovalerate from sucrose-3-(2-methyl)butyryl-4-isovaleroyl-3'-isovalerate.
   enzyme: sucrose 4-isovaleroyl-2-isovaleroyltransferase, encoded by ASAT3-P; evidence: PMID 25862303. Note: The genome of Solanum habrochaites contains multiple ASAT3-like proteins in various accessions of this species which is assumed to be responsible for giving rise to the observed diversity of acylsucroses with respect to the acyl decoration of furanose [PMID 23054567, 25862303]. The accession 2861 of Solanum habrochaites expressed two ASAT3 genes, one which fell in a gene cluster of a phylogenetic tree characterized by primarily pyranose (P) acylation, i.e. ASAT3-P and one (ASAT3-F) which was able to decorate the furanose (F) moiety in the diverse acylsucroses found in this species. The molecular function of the ASAT3-P gene encoding protein from the Solanum habrochaites 2861 accession was investigated in vitro with recombinant enzyme purified from the heterologous host E. coli. It could be shown that ASAT3-P was able to acylate the 2-position of the pyranose ring of sucrose-4-isovalerate using isovaleryl-CoA as acyl donor forming sucrose-2,4-diisovalerate in the process.
   enzyme: sucrose 4-isovaleroyl-2-O-isovaleroyltransferase [Solanum pennellii], encoded by ASAT3; evidence: PMID 25862303, 20113441. Note: The orthologous gene of the Solanum lycopersicum ASAT3 gene identified in the genome of Solanum pennellii and also referred to as ASAT3, has been found to encode for an acyltransferase with a divergent enzyme activity in comparison to the Solanum lycopersicum ASAT3 protein. Biochemical assays with purified Solanum pennellii ASAT3 encoded enzyme recombinant obtained from E. coli demonstrated the inability of this enzyme to accept diacylsucrose metabolites as substrates. Instead, monoacylated sucrose such as sucrose-4-isovalerate was accepted and the ASAT3 encoded protein from Solanum pennellii was shown to acylate the 2-position of the pyranose moiety using either isovaleryl-CoA or isobutanoyl-CoA as acyl donor to produce sucrose-2,4-diisovalerate and sucrose-2-isobutyryl-4-isovalerate, respectively. The in vitro assays did correspond with the in vivo found metabolites in Solanum pennellii which were shown to be not acylated on the furanose moiety of sucrose and do not have a acetyl group associated to the C-2 position of the pyranose ring.
   enzyme: sucrose 4-isovaleroyl-2-isovaleroyltransferase, encoded by ASAT3-P; evidence: PMID 25862303. Note: The genome of Solanum habrochaites has been shown to contain a number of ASAT3-like proteins in various accessions of this species which most likely contributes to the observed diversity of acylsucroses, which is especially manifested in the acyl decoration of furanose moiety of the sucrose scaffold [PMID 23054567, 25862303]. The accession 1731 of Solanum habrochaites expressed two ASAT3 genes, one which fell in a gene cluster of a phylogenetic tree characterized by primarily pyranose (P) acylation, i.e. ASAT3-P and one (ASAT3-F) which was responsible for acylating the furanose (F) moiety in the diverse acylsucroses found in this species. The molecular function of the ASAT3-P gene encoding protein from the Solanum habrochaites 1731 accession was characterized in in vitro assays with recombinant enzyme produced in and purified from the heterologous host E. coli. It could be shown that ASAT3-P was able to acylate the 2-position of the pyranose ring of sucrose-4-isovalerate using isovaleryl-CoA as acyl donor forming sucrose-2,4-diisovalerate in the process.
   follows step 1

Genes (3): ASAT1, ASAT3, ASAT3-P

The pathway described above is: acylsucrose biosynthesis (Solanum pennellii)

Identifier: PWY18C3-15
Pathway class: Acylsugar biosynthesis
Part of: superpathway of acylsucrose biosynthesis (wild tomato)
Linked pathways: 4-(3-methylbutanoyl)sucrose -> acylsucrose biosynthesis (Solanum habrochaites); 2-isobutanoyl-4-(3-methylbutanoyl)sucrose -> 2,3,4-triacylsucroses; 2,4-di(3-methylbutanoyl)sucrose -> 2,3,4-triacylsucroses; sucrose -> sucrose biosynthesis II -> sucrose biosynthesis I (from photosynthesis)
Expected taxonomic range: Solanaceae
References: PMID 11607435, 18931142, 21098679, 23054567, 2652002, 18807203, 21068365, 21518882, 22563774, 20668059, 21275647, 25862303, 20113441

Summary:
Sugar derivative metabolites such as acylsugars are specialized compounds comprised of either a glucose backbone, i.e. acylglucoses [PMID 11607435] or a sucrose scaffold, i.e. acylsucroses which are decorated with acyl groups of varying length and structure [PMID 18931142]. Wild tomato species have been shown to possess a greater diversity in the acylation pattern of those sugar frameworks than cultivated tomatoes [PMID 21098679]. The diversity is most strikingly in Solanum habrochaites (see acylsucrose biosynthesis (Solanum habrochaites)) [PMID 23054567] but also Solanum pennellii acylsucroses (this pathway) deviate remarkably from the acylation pattern observed in cultivated species of tomato. Acylsugars such as acylsucroses are produced in specialized glandular trichomes of leafes, stems and flowers and are generally confined to the Solanaceae plant family [PMID 2652002]. A few types of glandular trichomes, e.g. type I, IV or VI present in the Solanaceae family, have been found to be associated with the biosynthesis of acylsugars [PMID 21098679] which are produced and secreted onto leaf or stem surfaces. Although the role of acylsugars in those plants is incompletely researched and not well understood acylsugars have been reported to exhibit broad-spectrum insecticidal properties [PMID 18807203] based on findings on how those compounds interact with phytohormones [PMID 21068365], interfere with feeding behavior of pests and are able to alert and lure predators of feeding pest larvae as demonstrated for Nicotiana species [PMID 21518882]. Acylsugars also have had limited applications in the food, cosmetic and pharmaceutical industries as non-hazardous additives. The biochemistry in trichomes related to the production of specialized metabolites has been found to be highly dynamic [PMID 22563774] and mutants with disturbed trichome development due to silenced genes lost most of their resistance against certain herbivores [PMID 20668059]. The existence of plant metabolic networks producing a tremendous amount of specialized metabolites [PMID 21275647] is paramount for the chemical diversity that confers strength and adaptability to plant defense and communication/signaling pathways. Although the variability of acyl group appendices to the sucrose scaffold in Solanum pennellii is somewhat lower than in Solanum habrochaites (see acylsucrose biosynthesis (Solanum habrochaites)), the former wild species displays some acylation pattern in acylsucroses not found in other tomato species so far. All acylsucroses found in Solanum pennellii lack furanose acylation which is attributed to an ASAT3 like gene encoding a acyltransferase which instead of acylating the 3'-ring position of furanose decorates the 2-position of the pyranose moiety. Biochemical assays with purified Solanum pennellii ASAT3 encoded enzyme demonstrated the inability of this enzyme to accept diacylsucrose metabolites as substrates. Instead, monoacylated sucrose such as sucrose-4-isovalerate was accepted (see also monoacylsucrose biosynthesis (Solanum) and diacylsucrose biosynthesis (Solanum)) and the ASAT3 encoded protein from Solanum pennellii was shown to use either isovaleryl-CoA or isobutanoyl-CoA as acyl donor to produce sucrose-2,4-diisovalerate and sucrose-2-isobutyryl-4-isovalerate, respectively [PMID 25862303]. Moreover, the in vitro assays did correspond with the in vivo identified metabolites in Solanum pennellii which were shown to be not acylated on the furanose moiety and do not have a acetyl group associated to the C-2 position of the pyranose ring [PMID 20113441].
